Pathway: adenosylcobalamin biosynthesis
Organism: Prochlorococcus marinus (strain SARG / CCMP1375 / SS120)

Class: Cofactor biosynthesis

Member: Cobyric acid synthase, gene cobQ (Pro_1259), UniProt Q7VB41
  Function: Catalyzes amidations at positions B, D, E, and G on adenosylcobyrinic A,C-diamide. NH(2) groups are provided by glutamine, and one molecule of ATP is hydrogenolyzed for each amidation.
  Evidence for the pathway: by sequence model

Sub-pathway: cob(II)yrinate a,c-diamide from sirohydrochlorin (anaerobic route)
Step 6 of 10: Cobalt-precorrin-5B C(1)-methyltransferase, gene cbiD (Pro_0037), UniProt Q7VEH6, EC 2.1.1.195
  Co-precorrin-5B + S-adenosyl-L-methionine = Co-precorrin-6A + S-adenosyl-L-homocysteine [RHEA:26285]
  Function: Catalyzes the methylation of C-1 in cobalt-precorrin-5B to form cobalt-precorrin-6A.
  Evidence for the pathway: by sequence model

Sub-pathway: adenosylcobalamin from cob(II)yrinate a,c-diamide
Step 7 of 7: Adenosylcobinamide-GDP ribazoletransferase, gene cobS (Pro_0302), UniProt Q7VDR6, EC 2.7.8.26
  alpha-ribazole + adenosylcob(III)inamide-GDP = adenosylcob(III)alamin + GMP + H(+) [RHEA:16049]
  alpha-ribazole 5'-phosphate + adenosylcob(III)inamide-GDP = adenosylcob(III)alamin 5'-phosphate + GMP + H(+) [RHEA:23560]
  Cofactors: Mg(2+)
  Location: Cell inner membrane; Multi-pass membrane protein
  Function: Joins adenosylcobinamide-GDP and alpha-ribazole to generate adenosylcobalamin (Ado-cobalamin). Also synthesizes adenosylcobalamin 5'-phosphate from adenosylcobinamide-GDP and alpha-ribazole 5'-phosphate.
  Evidence for the pathway: by sequence model
